One subsystem of Bordbar2011_TissueSpecific-Adipocyte_MetabolicNetwork (BioModels MODEL1111070000), a genome-scale metabolic model of Homo sapiens: 9 reactions and 4 genes.

1. 6-Phospho-D-gluconate transport in/out via proton symport
   6-Phospho-D-gluconate [cytoplasm] <=> 6-Phospho-D-gluconate [endoplasmic_reticulum]

2. Cholesterol transport, endoplasmic reticulum
   Cholesterol [cytoplasm] <=> Cholesterol [endoplasmic_reticulum]

3. CO2 transport, endoplasmic reticulum
   CO2 [cytoplasm] <=> CO2 [endoplasmic_reticulum]

4. formate transport via diffusion
   Formate [cytoplasm] <=> Formate [endoplasmic_reticulum]

5. glucose 6-phosphate endoplasmic reticular transport via diffusion
   D-Glucose 6-phosphate [cytoplasm] <=> D-Glucose 6-phosphate [endoplasmic_reticulum]
   Genes: NM_001467.3

6. glucose transport, endoplasmic reticulum
   D-Glucose [cytoplasm] <=> D-Glucose [endoplasmic_reticulum]

7. H2O endoplasmic reticulum transport
   H2O [cytoplasm] <=> H2O [endoplasmic_reticulum]

8. O2 endoplamic reticulum transport
   O2 [cytoplasm] <=> O2 [endoplasmic_reticulum]

9. phosphate transporter, endoplasmic reticulum
   H+ [cytoplasm] + Phosphate [cytoplasm] <=> H+ [endoplasmic_reticulum] + Phosphate [endoplasmic_reticulum]
   Genes: NM_006632.3 or NM_001098486.1 or NM_020309.2

Subsystem: Transport, Endoplasmic Reticular